Hierarchy: Enzymes (part 1 of 31)
KEGG BRITE hierarchy ko01000

[1. Oxidoreductases]
1.1 Acting on the CH-OH group of donors
  1.1.1 With NAD+ or NADP+ as acceptor
    1.1.1.1 alcohol dehydrogenase
      K00001 ADH; alcohol dehydrogenase [EC:1.1.1.1]
      K00121 frmA, ADH5, adhC; S-(hydroxymethyl)glutathione dehydrogenase / alcohol dehydrogenase [EC:1.1.1.284 1.1.1.1]
      K04072 adhE; acetaldehyde dehydrogenase / alcohol dehydrogenase [EC:1.2.1.10 1.1.1.1]
      K11440 gbsB; choline dehydrogenase [EC:1.1.1.1]
      K13951 ADH1_7; alcohol dehydrogenase 1/7 [EC:1.1.1.1]
      K13952 ADH6; alcohol dehydrogenase 6 [EC:1.1.1.1]
      K13953 adhP; alcohol dehydrogenase, propanol-preferring [EC:1.1.1.1]
      K13954 yiaY; alcohol dehydrogenase [EC:1.1.1.1]
      K13980 ADH4; alcohol dehydrogenase 4 [EC:1.1.1.1]
      K18857 ADH1; alcohol dehydrogenase class-P [EC:1.1.1.1]
      K28615 adh; alcohol / (R,R)-butanediol / aldehyde dehydrogenase [EC:1.1.1.1 1.1.1.4 1.2.1.3]
    1.1.1.2 alcohol dehydrogenase (NADP+)
      K00002 AKR1A1, adh; alcohol dehydrogenase (NADP+) [EC:1.1.1.2]
      K12957 ahr; alcohol/geraniol dehydrogenase (NADP+) [EC:1.1.1.2 1.1.1.183]
      K13979 yahK; alcohol dehydrogenase (NADP+) [EC:1.1.1.2]
    1.1.1.3 homoserine dehydrogenase
      K00003 hom; homoserine dehydrogenase [EC:1.1.1.3]
      K12524 thrA; bifunctional aspartokinase / homoserine dehydrogenase 1 [EC:2.7.2.4 1.1.1.3]
      K12525 metL; bifunctional aspartokinase / homoserine dehydrogenase 2 [EC:2.7.2.4 1.1.1.3]
    1.1.1.4 (R,R)-butanediol dehydrogenase
      K00004 BDH, butB; (R,R)-butanediol dehydrogenase / meso-butanediol dehydrogenase / diacetyl reductase [EC:1.1.1.4 1.1.1.- 1.1.1.303]
      K28615 adh; alcohol / (R,R)-butanediol / aldehyde dehydrogenase [EC:1.1.1.1 1.1.1.4 1.2.1.3]
    1.1.1.6 glycerol dehydrogenase
      K00005 gldA; glycerol dehydrogenase [EC:1.1.1.6]
      K22251 golD; glycerol dehydrogenase [EC:1.1.1.6]
    1.1.1.7 propanediol-phosphate dehydrogenase
    1.1.1.8 glycerol-3-phosphate dehydrogenase (NAD+)
      K00006 GPD1; glycerol-3-phosphate dehydrogenase (NAD+) [EC:1.1.1.8]
    1.1.1.9 D-xylulose reductase
      K05351 E1.1.1.9; D-xylulose reductase [EC:1.1.1.9]
    1.1.1.10 L-xylulose reductase
      K03331 DCXR; L-xylulose reductase [EC:1.1.1.10]
      K25879 LXRA; L-xylulose reductase [EC:1.1.1.10]
      K28606 LXR3; L-xylulose reductase [EC:1.1.1.10]
    1.1.1.11 D-arabinitol 4-dehydrogenase
      K00007 dalD; D-arabinitol 4-dehydrogenase [EC:1.1.1.11]
    1.1.1.12 L-arabinitol 4-dehydrogenase
      K25880 LADA; L-arabinitol 4-dehydrogenase [EC:1.1.1.12]
    1.1.1.13 L-arabinitol 2-dehydrogenase
    1.1.1.14 L-iditol 2-dehydrogenase
      K00008 SORD, gutB; L-iditol 2-dehydrogenase [EC:1.1.1.14]
    1.1.1.15 D-iditol 2-dehydrogenase
    1.1.1.16 galactitol 2-dehydrogenase
      K21620 gdh, sorbD; galactitol 2-dehydrogenase / sorbitol dehydrogenase [EC:1.1.1.16 1.1.1.-]
    1.1.1.17 mannitol-1-phosphate 5-dehydrogenase
      K00009 mtlD; mannitol-1-phosphate 5-dehydrogenase [EC:1.1.1.17]
    1.1.1.18 inositol 2-dehydrogenase
      K00010 iolG; myo-inositol 2-dehydrogenase / D-chiro-inositol 1-dehydrogenase [EC:1.1.1.18 1.1.1.369]
    1.1.1.19 glucuronate reductase
    1.1.1.20 glucuronolactone reductase
    1.1.1.21 aldose reductase
      K00011 AKR1B; aldehyde reductase [EC:1.1.1.21]
    1.1.1.22 UDP-glucose 6-dehydrogenase
      K00012 UGDH, ugd; UDPglucose 6-dehydrogenase [EC:1.1.1.22]
    1.1.1.23 histidinol dehydrogenase
      K00013 hisD; histidinol dehydrogenase [EC:1.1.1.23]
      K14152 HIS4; phosphoribosyl-ATP pyrophosphohydrolase / phosphoribosyl-AMP cyclohydrolase / histidinol dehydrogenase [EC:3.6.1.31 3.5.4.19 1.1.1.23]
    1.1.1.24 quinate/shikimate dehydrogenase (NAD+)
      K09484 QUTB, QA-3; quinate dehydrogenase [EC:1.1.1.24]
      K25901 qsuD; quinate/shikimate dehydrogenase (NAD+) [EC:1.1.1.24]
    1.1.1.25 shikimate dehydrogenase (NADP+)
      K00014 aroE; shikimate dehydrogenase [EC:1.1.1.25]
      K13830 ARO1; pentafunctional AROM polypeptide [EC:4.2.3.4 4.2.1.10 1.1.1.25 2.7.1.71 2.5.1.19]
      K13832 aroDE, DHQ-SDH; 3-dehydroquinate dehydratase / shikimate dehydrogenase [EC:4.2.1.10 1.1.1.25]
    1.1.1.26 glyoxylate reductase
      K00015 gyaR, GOR1; glyoxylate reductase [EC:1.1.1.26]
    1.1.1.27 L-lactate dehydrogenase
      K00016 LDH, ldh; L-lactate dehydrogenase [EC:1.1.1.27]
    1.1.1.28 D-lactate dehydrogenase
      K03778 ldhA; D-lactate dehydrogenase [EC:1.1.1.28]
    1.1.1.29 glycerate dehydrogenase
      K00018 hprA; glycerate dehydrogenase [EC:1.1.1.29]
      K15893 HPR1; glycerate dehydrogenase [EC:1.1.1.29]
    1.1.1.30 3-hydroxybutyrate dehydrogenase
      K00019 BDH1, bdhA; 3-hydroxybutyrate dehydrogenase [EC:1.1.1.30]
    1.1.1.31 3-hydroxyisobutyrate dehydrogenase
      K00020 HIBADH, mmsB; 3-hydroxyisobutyrate dehydrogenase [EC:1.1.1.31]
      K23146 HPD1; 3-hydroxyisobutyrate/3-hydroxypropionate dehydrogenase [EC:1.1.1.31 1.1.1.59]
    1.1.1.34 hydroxymethylglutaryl-CoA reductase (NADPH)
      K00021 HMGCR; hydroxymethylglutaryl-CoA reductase (NADPH) [EC:1.1.1.34]
    1.1.1.35 3-hydroxyacyl-CoA dehydrogenase
      K00022 HADH; 3-hydroxyacyl-CoA dehydrogenase [EC:1.1.1.35]
      K01782 fadJ; 3-hydroxyacyl-CoA dehydrogenase / enoyl-CoA hydratase / 3-hydroxybutyryl-CoA epimerase [EC:1.1.1.35 4.2.1.17 5.1.2.3]
      K01825 fadB; 3-hydroxyacyl-CoA dehydrogenase / enoyl-CoA hydratase / 3-hydroxybutyryl-CoA epimerase / enoyl-CoA isomerase [EC:1.1.1.35 4.2.1.17 5.1.2.3 5.3.3.8]
      K07514 EHHADH; enoyl-CoA hydratase / 3-hydroxyacyl-CoA dehydrogenase / 3,2-trans-enoyl-CoA isomerase [EC:4.2.1.17 1.1.1.35 5.3.3.8]
      K07516 fadN; 3-hydroxyacyl-CoA dehydrogenase [EC:1.1.1.35]
      K08683 HSD17B10; 3-hydroxyacyl-CoA dehydrogenase / 3-hydroxy-2-methylbutyryl-CoA dehydrogenase [EC:1.1.1.35 1.1.1.178]
      K10527 MFP2; enoyl-CoA hydratase/3-hydroxyacyl-CoA dehydrogenase [EC:4.2.1.17 1.1.1.35 1.1.1.211]
      K15016 K15016; enoyl-CoA hydratase / 3-hydroxyacyl-CoA dehydrogenase [EC:4.2.1.17 1.1.1.35]
    1.1.1.36 acetoacetyl-CoA reductase
      K00023 phbB; acetoacetyl-CoA reductase [EC:1.1.1.36]
    1.1.1.37 (S)-malate dehydrogenase (NAD+, oxaloacetate-forming)
      K00024 mdh; malate dehydrogenase [EC:1.1.1.37]
      K00025 MDH1; malate dehydrogenase [EC:1.1.1.37]
      K00026 MDH2; malate dehydrogenase [EC:1.1.1.37]
    1.1.1.38 malate dehydrogenase (oxaloacetate-decarboxylating)
      K00027 ME2, sfcA, maeA; malate dehydrogenase (oxaloacetate-decarboxylating) [EC:1.1.1.38]
    1.1.1.39 malate dehydrogenase (decarboxylating)
      K00028 E1.1.1.39; malate dehydrogenase (decarboxylating) [EC:1.1.1.39]
    1.1.1.40 malate dehydrogenase (oxaloacetate-decarboxylating) (NADP+)
      K00029 maeB; malate dehydrogenase (oxaloacetate-decarboxylating)(NADP+) [EC:1.1.1.40]
    1.1.1.41 isocitrate dehydrogenase (NAD+)
      K00030 IDH3; isocitrate dehydrogenase (NAD+) [EC:1.1.1.41]
    1.1.1.42 isocitrate dehydrogenase (NADP+)
      K00031 IDH1, IDH2, icd, IDP; isocitrate dehydrogenase [EC:1.1.1.42]
    1.1.1.43 phosphogluconate 2-dehydrogenase
      K00032 E1.1.1.43; phosphogluconate 2-dehydrogenase [EC:1.1.1.43]
    1.1.1.44 phosphogluconate dehydrogenase (NADP+-dependent, decarboxylating)
      K00033 PGD, gnd, gntZ; 6-phosphogluconate dehydrogenase [EC:1.1.1.44 1.1.1.343]
    1.1.1.45 L-gulonate 3-dehydrogenase
      K13247 CRYL1; L-gulonate 3-dehydrogenase [EC:1.1.1.45]
    1.1.1.46 L-arabinose 1-dehydrogenase
    1.1.1.47 glucose 1-dehydrogenase [NAD(P)+]
      K00034 gdh; glucose 1-dehydrogenase [EC:1.1.1.47]
      K13937 H6PD; hexose-6-phosphate dehydrogenase [EC:1.1.1.47 3.1.1.31]
      K22969 gdh; glucose 1-dehydrogenase [EC:1.1.1.47]
    1.1.1.48 D-galactose 1-dehydrogenase
      K00035 gal; D-galactose 1-dehydrogenase [EC:1.1.1.48]
      K22215 galD; galactose dehydrogenase [EC:1.1.1.48 1.1.1.120]
    1.1.1.49 glucose-6-phosphate dehydrogenase (NADP+)
      K00036 G6PD, zwf; glucose-6-phosphate 1-dehydrogenase [EC:1.1.1.49 1.1.1.363]
    1.1.1.50 3alpha-hydroxysteroid 3-dehydrogenase (Si-specific)
      K00037 AKR1C4; 3alpha-hydroxysteroid 3-dehydrogenase / chlordecone reductase [EC:1.1.1.50 1.1.1.357 1.1.1.225]
    1.1.1.51 3(or 17)beta-hydroxysteroid dehydrogenase
      K04119 AKR1C3; aldo-keto reductase family 1 member C3 [EC:1.1.1.51 1.1.1.188 1.1.1.213 1.1.1.357]
      K05296 E1.1.1.51; 3(or 17)beta-hydroxysteroid dehydrogenase [EC:1.1.1.51]
    1.1.1.52 3alpha-hydroxycholanate dehydrogenase (NAD+)
      K22604 E1.1.1.52; 3alpha-hydroxycholanate dehydrogenase (NAD+) [EC:1.1.1.52]
    1.1.1.53 3alpha(or 20beta)-hydroxysteroid dehydrogenase
      K00038 fabG3; 3alpha(or 20beta)-hydroxysteroid dehydrogenase [EC:1.1.1.53]
    1.1.1.54 allyl-alcohol dehydrogenase
    1.1.1.55 lactaldehyde reductase (NADPH)
    1.1.1.56 ribitol 2-dehydrogenase
      K00039 rbtD; ribitol 2-dehydrogenase [EC:1.1.1.56]
    1.1.1.57 fructuronate reductase
      K00040 uxuB; fructuronate reductase [EC:1.1.1.57]
    1.1.1.58 tagaturonate reductase
      K00041 uxaB; tagaturonate reductase [EC:1.1.1.58]
    1.1.1.59 3-hydroxypropionate dehydrogenase
      K23146 HPD1; 3-hydroxyisobutyrate/3-hydroxypropionate dehydrogenase [EC:1.1.1.31 1.1.1.59]
    1.1.1.60 2-hydroxy-3-oxopropionate reductase
      K00042 garR, glxR; 2-hydroxy-3-oxopropionate reductase [EC:1.1.1.60]
    1.1.1.61 4-hydroxybutyrate dehydrogenase
      K00043 gbd; 4-hydroxybutyrate dehydrogenase [EC:1.1.1.61]
      K08318 yihU; 4-hydroxybutyrate dehydrogenase / sulfolactaldehyde 3-reductase [EC:1.1.1.61 1.1.1.373]
      K18120 4hbD, abfH; 4-hydroxybutyrate dehydrogenase [EC:1.1.1.61]
    1.1.1.62 17beta-estradiol 17-dehydrogenase
      K00044 HSD17B1; 17beta-estradiol 17-dehydrogenase [EC:1.1.1.62]
      K10251 HSD17B12, KAR, IFA38; 17beta-estradiol 17-dehydrogenase / very-long-chain 3-oxoacyl-CoA reductase [EC:1.1.1.62 1.1.1.330]
      K13368 HSD17B2; 17beta-estradiol 17-dehydrogenase / 3alpha(17beta)-hydroxysteroid dehydrogenase (NAD+) [EC:1.1.1.62 1.1.1.239]
      K13369 HSD17B6; 17beta-estradiol 17-dehydrogenase / all-trans-retinol dehydrogenase (NAD+) / 3alpha(17beta)-hydroxysteroid dehydrogenase (NAD+) [EC:1.1.1.62 1.1.1.105 1.1.1.239]
      K13370 HSD17B8; 17beta-estradiol 17-dehydrogenase / 3alpha(17beta)-hydroxysteroid dehydrogenase (NAD+) / 3-oxoacyl-[acyl-carrier protein] reductase alpha subunit [EC:1.1.1.62 1.1.1.239]
      K13373 HSD17B7; 17beta-estradiol 17-dehydrogenase / 3beta-hydroxysteroid 3-dehydrogenase [EC:1.1.1.62 1.1.1.270]
      K22970 DHRS11; 17beta-estradiol 17-dehydrogenase / 3beta-hydroxysteroid 3-dehydrogenase [EC:1.1.1.62 1.1.1.270]
    1.1.1.64 testosterone 17beta-dehydrogenase (NADP+)
      K10207 HSD17B3; testosterone 17beta-dehydrogenase (NADP+) [EC:1.1.1.64]
    1.1.1.65 pyridoxine 4-dehydrogenase
      K05275 E1.1.1.65; pyridoxine 4-dehydrogenase [EC:1.1.1.65]
    1.1.1.66 omega-hydroxydecanoate dehydrogenase
    1.1.1.67 mannitol 2-dehydrogenase
      K00045 mtlK, MAN; mannitol 2-dehydrogenase [EC:1.1.1.67]
      K27924 mscM; mannitol 2-dehydrogenase [EC:1.1.1.67]
    1.1.1.69 gluconate 5-dehydrogenase
      K00046 idnO; gluconate 5-dehydrogenase [EC:1.1.1.69]
    1.1.1.71 alcohol dehydrogenase [NAD(P)+]
    1.1.1.72 glycerol dehydrogenase (NADP+)
    1.1.1.73 octanol dehydrogenase
    1.1.1.75 (R)-aminopropanol dehydrogenase
    1.1.1.76 (S,S)-butanediol dehydrogenase
      K03366 butA, budC; meso-butanediol dehydrogenase / (S,S)-butanediol dehydrogenase / diacetyl reductase [EC:1.1.1.- 1.1.1.76 1.1.1.304]
      K18009 budC; meso-butanediol dehydrogenase / (S,S)-butanediol dehydrogenase / diacetyl reductase [EC:1.1.1.- 1.1.1.76 1.1.1.304]
    1.1.1.77 lactaldehyde reductase
      K00048 fucO; lactaldehyde reductase [EC:1.1.1.77]
    1.1.1.78 methylglyoxal reductase (NADH)
    1.1.1.79 glyoxylate reductase (NADP+)
      K00049 GRHPR; glyoxylate/hydroxypyruvate reductase [EC:1.1.1.79 1.1.1.81]
      K00090 ghrB; glyoxylate/hydroxypyruvate/2-ketogluconate reductase [EC:1.1.1.79 1.1.1.81 1.1.1.215]
      K12972 ghrA; glyoxylate/hydroxypyruvate reductase [EC:1.1.1.79 1.1.1.81]
      K15919 HPR2_3; glyoxylate/hydroxypyruvate reductase [EC:1.1.1.79 1.1.1.81]
      K18121 GLYR; glyoxylate/succinic semialdehyde reductase [EC:1.1.1.79 1.1.1.-]
    1.1.1.80 isopropanol dehydrogenase (NADP+)
      K23259 adh; isopropanol dehydrogenase (NADP+) [EC:1.1.1.80]
    1.1.1.81 hydroxypyruvate reductase
      K00049 GRHPR; glyoxylate/hydroxypyruvate reductase [EC:1.1.1.79 1.1.1.81]
      K00090 ghrB; glyoxylate/hydroxypyruvate/2-ketogluconate reductase [EC:1.1.1.79 1.1.1.81 1.1.1.215]
      K12972 ghrA; glyoxylate/hydroxypyruvate reductase [EC:1.1.1.79 1.1.1.81]
      K15919 HPR2_3; glyoxylate/hydroxypyruvate reductase [EC:1.1.1.79 1.1.1.81]
      K22982 K22982; hydroxypyruvate reductase [EC:1.1.1.81]
    1.1.1.82 malate dehydrogenase (NADP+)
      K00051 E1.1.1.82; malate dehydrogenase (NADP+) [EC:1.1.1.82]
    1.1.1.83 D-malate dehydrogenase (decarboxylating)
      K07246 ttuC, dmlA; tartrate dehydrogenase/decarboxylase / D-malate dehydrogenase [EC:1.1.1.93 4.1.1.73 1.1.1.83]
    1.1.1.84 dimethylmalate dehydrogenase
    1.1.1.85 3-isopropylmalate dehydrogenase
      K00052 leuB, IMDH; 3-isopropylmalate dehydrogenase [EC:1.1.1.85]
      K21360 MAM-D, IMDH3; 3-isopropylmalate/methylthioalkylmalate dehydrogenase [EC:1.1.1.85 1.1.1.-]
    1.1.1.86 ketol-acid reductoisomerase (NADP+)
      K00053 ilvC; ketol-acid reductoisomerase [EC:1.1.1.86]
    1.1.1.87 homoisocitrate dehydrogenase
      K05824 LYS12; homoisocitrate dehydrogenase [EC:1.1.1.87]
      K10978 aksF; methanogen homoisocitrate dehydrogenase [EC:1.1.1.87 1.1.1.-]
    1.1.1.88 hydroxymethylglutaryl-CoA reductase
      K00054 mvaA; hydroxymethylglutaryl-CoA reductase [EC:1.1.1.88]
    1.1.1.90 aryl-alcohol dehydrogenase
      K00055 E1.1.1.90; aryl-alcohol dehydrogenase [EC:1.1.1.90]
    1.1.1.91 aryl-alcohol dehydrogenase (NADP+)
      K05882 E1.1.1.91; aryl-alcohol dehydrogenase (NADP+) [EC:1.1.1.91]
    1.1.1.92 oxaloglycolate reductase (decarboxylating)
    1.1.1.93 tartrate dehydrogenase
      K07246 ttuC, dmlA; tartrate dehydrogenase/decarboxylase / D-malate dehydrogenase [EC:1.1.1.93 4.1.1.73 1.1.1.83]
    1.1.1.94 glycerol-3-phosphate dehydrogenase [NAD(P)+]
      K00057 gpsA; glycerol-3-phosphate dehydrogenase (NAD(P)+) [EC:1.1.1.94]
    1.1.1.95 phosphoglycerate dehydrogenase
      K00058 serA, PHGDH; D-3-phosphoglycerate dehydrogenase / 2-oxoglutarate reductase [EC:1.1.1.95 1.1.1.399]
    1.1.1.97 3-hydroxybenzyl-alcohol dehydrogenase
    1.1.1.98 (R)-2-hydroxy-fatty-acid dehydrogenase
    1.1.1.99 (S)-2-hydroxy-fatty-acid dehydrogenase
    1.1.1.100 3-oxoacyl-[acyl-carrier-protein] reductase
      K00059 fabG, OAR1; 3-oxoacyl-[acyl-carrier protein] reductase [EC:1.1.1.100]
      K29066 rhlG; rhamnolipid biosynthesis beta-ketoacyl reductase [EC:1.1.1.100]
    1.1.1.101 acylglycerone-phosphate reductase
      K06123 AYR1; 1-acylglycerone phosphate reductase [EC:1.1.1.101]
    1.1.1.102 3-dehydrosphinganine reductase
      K04708 KDSR, kdsr; 3-dehydrosphinganine reductase [EC:1.1.1.102]
    1.1.1.103 L-threonine 3-dehydrogenase
      K00060 tdh; threonine 3-dehydrogenase [EC:1.1.1.103]
      K15789 TDH; threonine 3-dehydrogenase [EC:1.1.1.103]
    1.1.1.104 4-oxoproline reductase
      K25939 BDH2; 4-oxoproline reductase [EC:1.1.1.104]
    1.1.1.105 all-trans-retinol dehydrogenase (NAD+)
      K11167 DHRS7C; dehydrogenase/reductase SDR family member 7C [EC:1.1.1.105]
      K13369 HSD17B6; 17beta-estradiol 17-dehydrogenase / all-trans-retinol dehydrogenase (NAD+) / 3alpha(17beta)-hydroxysteroid dehydrogenase (NAD+) [EC:1.1.1.62 1.1.1.105 1.1.1.239]
      K15734 SDR16C5; all-trans-retinol dehydrogenase (NAD+) [EC:1.1.1.105]
    1.1.1.106 pantoate 4-dehydrogenase
    1.1.1.107 pyridoxal 4-dehydrogenase
      K18609 pldh; pyridoxal 4-dehydrogenase [EC:1.1.1.107]
    1.1.1.108 carnitine 3-dehydrogenase
      K17735 lcdH, cdhA; carnitine 3-dehydrogenase [EC:1.1.1.108]
      K27497 K27497; carnitine 3-dehydrogenase / betainyl-CoA thioesterase [EC:1.1.1.108 3.1.2.33]
    1.1.1.110 aromatic 2-oxoacid reductase
      K23109 fldH; aromatic 2-oxoacid reductase [EC:1.1.1.110]
    1.1.1.111 3-(imidazol-5-yl)lactate dehydrogenase
    1.1.1.112 indanol dehydrogenase
    1.1.1.113 L-xylose 1-dehydrogenase
    1.1.1.114 apiose 1-reductase
    1.1.1.115 ribose 1-dehydrogenase (NADP+)
    1.1.1.116 D-arabinose 1-dehydrogenase (NAD+)
      K00062 ARA2; D-arabinose 1-dehydrogenase [EC:1.1.1.116]
    1.1.1.117 D-arabinose 1-dehydrogenase [NAD(P)+]
      K00063 ARA1; D-arabinose 1-dehydrogenase [EC:1.1.1.117]
    1.1.1.118 glucose 1-dehydrogenase (NAD+)
    1.1.1.119 glucose 1-dehydrogenase (NADP+)
    1.1.1.120 galactose 1-dehydrogenase (NADP+)
      K22215 galD; galactose dehydrogenase [EC:1.1.1.48 1.1.1.120]
    1.1.1.121 aldose 1-dehydrogenase (NAD+)
    1.1.1.122 D-threo-aldose 1-dehydrogenase
      K00064 E1.1.1.122; D-threo-aldose 1-dehydrogenase [EC:1.1.1.122]
      K28472 HSD17B14; D-threo-aldose 1-dehydrogenase [EC:1.1.1.122]
    1.1.1.123 sorbose 5-dehydrogenase (NADP+)
    1.1.1.124 fructose 5-dehydrogenase (NADP+)
    1.1.1.125 2-deoxy-D-gluconate 3-dehydrogenase
    1.1.1.126 2-dehydro-3-deoxy-D-gluconate 6-dehydrogenase
    1.1.1.127 2-dehydro-3-deoxy-D-gluconate 5-dehydrogenase
      K00065 kduD; 2-dehydro-3-deoxy-D-gluconate 5-dehydrogenase [EC:1.1.1.127]
    1.1.1.129 L-threonate 3-dehydrogenase
    1.1.1.130 3-dehydro-L-gulonate 2-dehydrogenase
      K08092 dlgD; 3-dehydro-L-gulonate 2-dehydrogenase [EC:1.1.1.130]
    1.1.1.131 mannuronate reductase
    1.1.1.132 GDP-mannose 6-dehydrogenase
      K00066 algD; GDP-mannose 6-dehydrogenase [EC:1.1.1.132]
    1.1.1.133 dTDP-4-dehydrorhamnose reductase
      K00067 rfbD, rmlD; dTDP-4-dehydrorhamnose reductase [EC:1.1.1.133]
      K23987 rfbCD, rmlCD; dTDP-4-dehydrorhamnose 3,5-epimerase/reductase [EC:5.1.3.13 1.1.1.133]
    1.1.1.134 dTDP-6-deoxy-L-talose 4-dehydrogenase (NADP+)
    1.1.1.135 GDP-6-deoxy-D-talose 4-dehydrogenase
      K22252 tld; GDP-6-deoxy-D-talose 4-dehydrogenase [EC:1.1.1.135]
    1.1.1.136 UDP-N-acetylglucosamine 6-dehydrogenase
      K02474 wbpO; UDP-N-acetyl-D-glucosamine/UDP-N-acetyl-D-galactosamine dehydrogenase [EC:1.1.1.136 1.1.1.-]
      K13015 wbpA; UDP-N-acetyl-D-glucosamine dehydrogenase [EC:1.1.1.136]
      K22926 tviB, vipA; UDP-N-acetylglucosamine 6-dehydrogenase [EC:1.1.1.136]
    1.1.1.137 ribitol-5-phosphate 2-dehydrogenase
      K21680 E1.1.1.137; ribulose-5-phosphate 2-dehydrogenase [EC:1.1.1.137]
    1.1.1.138 mannitol 2-dehydrogenase (NADP+)
      K28607 LXR1; mannitol 2-dehydrogenase (NADP+) [EC:1.1.1.138]
    1.1.1.140 sorbitol-6-phosphate 2-dehydrogenase
      K00068 srlD; sorbitol-6-phosphate 2-dehydrogenase [EC:1.1.1.140]
    1.1.1.141 15-hydroxyprostaglandin dehydrogenase (NAD+)
      K00069 HPGD; 15-hydroxyprostaglandin dehydrogenase (NAD) [EC:1.1.1.141]
    1.1.1.142 D-pinitol dehydrogenase
    1.1.1.143 sequoyitol dehydrogenase
    1.1.1.144 perillyl-alcohol dehydrogenase
      K14732 K14732; limonene hydroxylase [EC:1.14.14.51 1.14.14.52 1.1.1.243 1.1.1.144]
    1.1.1.145 3beta-hydroxy-Delta5-steroid dehydrogenase
      K00070 HSD3B; 3beta-hydroxy-Delta5-steroid dehydrogenase / steroid Delta-isomerase [EC:1.1.1.145 5.3.3.1]
      K16045 hsd; 3beta-hydroxy-Delta5-steroid dehydrogenase / steroid Delta-isomerase [EC:1.1.1.145 5.3.3.1]
      K26407 OPG174; Poxviridae/Iridoviridae 3beta-hydroxy-Delta5-steroid dehydrogenase / steroid Delta-isomerase [EC:1.1.1.145 5.3.3.1]
    1.1.1.146 11beta-hydroxysteroid dehydrogenase
      K15680 HSD11B1; corticosteroid 11-beta-dehydrogenase isozyme 1 [EC:1.1.1.146]
      K22418 HSD1; 11beta/17beta-hydroxysteroid dehydrogenase [EC:1.1.1.146 1.1.1.-]
    1.1.1.147 16alpha-hydroxysteroid dehydrogenase
    1.1.1.148 estradiol 17alpha-dehydrogenase
    1.1.1.149 20alpha-hydroxysteroid dehydrogenase
      K00212 AKR1C1; 20alpha/3alpha-hydroxysteroid dehydrogenase / dihydrodiol dehydrogenase [EC:1.1.1.149 1.1.1.357 1.3.1.20]
      K05295 E1.1.1.149; 20alpha-hydroxysteroid dehydrogenase [EC:1.1.1.149]
    1.1.1.150 21-hydroxysteroid dehydrogenase (NAD+)
    1.1.1.151 21-hydroxysteroid dehydrogenase (NADP+)
    1.1.1.152 3alpha-hydroxy-5beta-androstane-17-one 3alpha-dehydrogenase
    1.1.1.153 sepiapterin reductase (L-erythro-7,8-dihydrobiopterin-forming)
      K00072 SPR; sepiapterin reductase [EC:1.1.1.153]
    1.1.1.154 ureidoglycolate dehydrogenase [NAD(P)+]
    1.1.1.156 glycerol 2-dehydrogenase (NADP+)
      K18097 GCY1; glycerol 2-dehydrogenase (NADP+) [EC:1.1.1.156]
    1.1.1.157 3-hydroxybutyryl-CoA dehydrogenase
      K00074 paaH, hbd, fadB, mmgB; 3-hydroxybutyryl-CoA dehydrogenase [EC:1.1.1.157]
    1.1.1.159 7alpha-hydroxysteroid dehydrogenase
      K00076 hdhA; 7-alpha-hydroxysteroid dehydrogenase [EC:1.1.1.159]
    1.1.1.160 dihydrobunolol dehydrogenase
    1.1.1.162 erythrulose reductase
    1.1.1.163 cyclopentanol dehydrogenase
      K17754 cpnA; cyclopentanol dehydrogenase [EC:1.1.1.163]
    1.1.1.164 hexadecanol dehydrogenase
    1.1.1.165 2-alkyn-1-ol dehydrogenase
    1.1.1.166 hydroxycyclohexanecarboxylate dehydrogenase
    1.1.1.167 hydroxymalonate dehydrogenase
    1.1.1.168 2-dehydropantolactone reductase (Re-specific)
    1.1.1.169 2-dehydropantoate 2-reductase
      K00077 panE, apbA; 2-dehydropantoate 2-reductase [EC:1.1.1.169]
      K24263 panG; 2-dehydropantoate 2-reductase [EC:1.1.1.169]
    1.1.1.170 3beta-hydroxysteroid-4alpha-carboxylate 3-dehydrogenase (decarboxylating)
      K07748 NSDHL, ERG26; sterol-4alpha-carboxylate 3-dehydrogenase (decarboxylating) [EC:1.1.1.170]
    1.1.1.172 2-oxoadipate reductase
    1.1.1.173 L-rhamnose 1-dehydrogenase
      K18337 LRA1; L-rhamnose 1-dehydrogenase [EC:1.1.1.378 1.1.1.377 1.1.1.173]
    1.1.1.174 cyclohexane-1,2-diol dehydrogenase
    1.1.1.175 D-xylose 1-dehydrogenase
      K22185 xylB; D-xylose 1-dehydrogenase [EC:1.1.1.175]
    1.1.1.176 12alpha-hydroxysteroid dehydrogenase
    1.1.1.177 glycerol-3-phosphate 1-dehydrogenase (NADP+)
    1.1.1.178 3-hydroxy-2-methylbutyryl-CoA dehydrogenase
      K08683 HSD17B10; 3-hydroxyacyl-CoA dehydrogenase / 3-hydroxy-2-methylbutyryl-CoA dehydrogenase [EC:1.1.1.35 1.1.1.178]
    1.1.1.179 D-xylose 1-dehydrogenase (NADP+, D-xylono-1,5-lactone-forming)
      K00078 DHDH; dihydrodiol dehydrogenase / D-xylose 1-dehydrogenase (NADP) [EC:1.3.1.20 1.1.1.179]
      K14273 xdh; D-xylose 1-dehydrogenase (NADP+, D-xylono-1,5-lactone-forming) [EC:1.1.1.179]
      K28750 XYD1; D-xylose 1-dehydrogenase (NADP+, D-xylono-1,5-lactone-forming) [EC:1.1.1.179]
    1.1.1.181 cholest-5-ene-3beta,7alpha-diol 3beta-dehydrogenase
      K12408 HSD3B7; cholest-5-ene-3beta,7alpha-diol 3beta-dehydrogenase [EC:1.1.1.181]
    1.1.1.183 geraniol dehydrogenase (NADP+)
      K12957 ahr; alcohol/geraniol dehydrogenase (NADP+) [EC:1.1.1.2 1.1.1.183]
    1.1.1.184 carbonyl reductase (NADPH)
      K00079 CBR1; carbonyl reductase 1 [EC:1.1.1.184 1.1.1.189 1.1.1.197]
      K00081 CBR2; carbonyl reductase 2 [EC:1.1.1.184]
      K00084 CBR3; carbonyl reductase 3 [EC:1.1.1.184]
    1.1.1.185 L-glycol dehydrogenase
    1.1.1.186 dTDP-galactose 6-dehydrogenase
    1.1.1.187 GDP-4-dehydro-D-rhamnose reductase
    1.1.1.188 prostaglandin-F synthase
      K04119 AKR1C3; aldo-keto reductase family 1 member C3 [EC:1.1.1.51 1.1.1.188 1.1.1.213 1.1.1.357]
    1.1.1.189 prostaglandin-E2 9-reductase
      K00079 CBR1; carbonyl reductase 1 [EC:1.1.1.184 1.1.1.189 1.1.1.197]
    1.1.1.190 indole-3-acetaldehyde reductase (NADH)
    1.1.1.191 indole-3-acetaldehyde reductase (NADPH)
    1.1.1.192 long-chain-alcohol dehydrogenase
    1.1.1.193 5-amino-6-(5-phosphoribosylamino)uracil reductase
      K00082 ribD2; 5-amino-6-(5-phosphoribosylamino)uracil reductase [EC:1.1.1.193]
      K11752 ribD; diaminohydroxyphosphoribosylaminopyrimidine deaminase / 5-amino-6-(5-phosphoribosylamino)uracil reductase [EC:3.5.4.26 1.1.1.193]
    1.1.1.194 coniferyl-alcohol dehydrogenase
    1.1.1.195 cinnamyl-alcohol dehydrogenase
      K00083 CAD; cinnamyl-alcohol dehydrogenase [EC:1.1.1.195]
      K22395 K22395; cinnamyl-alcohol dehydrogenase [EC:1.1.1.195]
    1.1.1.196 15-hydroxyprostaglandin-D dehydrogenase (NADP+)
    1.1.1.197 15-hydroxyprostaglandin dehydrogenase (NADP+)
      K00079 CBR1; carbonyl reductase 1 [EC:1.1.1.184 1.1.1.189 1.1.1.197]
    1.1.1.198 (+)-borneol dehydrogenase
      K29065 BDH; (+)-borneol dehydrogenase [EC:1.1.1.198]
    1.1.1.199 (S)-usnate reductase
    1.1.1.200 aldose-6-phosphate reductase (NADPH)
      K00085 E1.1.1.200; aldose-6-phosphate reductase (NADPH2) [EC:1.1.1.200]
    1.1.1.201 7beta-hydroxysteroid dehydrogenase (NADP+)
      K23231 E1.1.1.201; 7beta-hydroxysteroid dehydrogenase (NADP+) [EC:1.1.1.201]
    1.1.1.202 1,3-propanediol dehydrogenase
      K00086 dhaT; 1,3-propanediol dehydrogenase [EC:1.1.1.202]
    1.1.1.203 uronate dehydrogenase
      K18981 udh; uronate dehydrogenase [EC:1.1.1.203]
    1.1.1.205 IMP dehydrogenase
      K00088 IMPDH, guaB; IMP dehydrogenase [EC:1.1.1.205]
    1.1.1.206 tropinone reductase I
      K08081 TR1; tropinone reductase I [EC:1.1.1.206]
    1.1.1.207 (-)-menthol dehydrogenase
      K15094 E1.1.1.207; (-)-menthol dehydrogenase [EC:1.1.1.207]
    1.1.1.208 (+)-neomenthol dehydrogenase
      K15095 E1.1.1.208; (+)-neomenthol dehydrogenase [EC:1.1.1.208]
    1.1.1.209 3(or 17)alpha-hydroxysteroid dehydrogenase
    1.1.1.210 3beta(or 20alpha)-hydroxysteroid dehydrogenase
    1.1.1.211 long-chain-3-hydroxyacyl-CoA dehydrogenase
      K07515 HADHA; enoyl-CoA hydratase / long-chain 3-hydroxyacyl-CoA dehydrogenase [EC:4.2.1.17 1.1.1.211]
      K10527 MFP2; enoyl-CoA hydratase/3-hydroxyacyl-CoA dehydrogenase [EC:4.2.1.17 1.1.1.35 1.1.1.211]
    1.1.1.212 3-oxoacyl-[acyl-carrier-protein] reductase (NADH)
    1.1.1.213 3alpha-hydroxysteroid 3-dehydrogenase (Re-specific)
      K00089 AKR1C2; 3alpha-hydroxysteroid 3-dehydrogenase [EC:1.1.1.213 1.1.1.357]
      K04119 AKR1C3; aldo-keto reductase family 1 member C3 [EC:1.1.1.51 1.1.1.188 1.1.1.213 1.1.1.357]
    1.1.1.214 2-dehydropantolactone reductase (Si-specific)
    1.1.1.215 gluconate 2-dehydrogenase
      K00090 ghrB; glyoxylate/hydroxypyruvate/2-ketogluconate reductase [EC:1.1.1.79 1.1.1.81 1.1.1.215]
      K22229 K22229; 2-ketogluconate reductase [EC:1.1.1.215]
    1.1.1.216 farnesol dehydrogenase (NADP+)
      K15890 FOHSDR; NADP+-dependent farnesol dehydrogenase [EC:1.1.1.216]
    1.1.1.217 benzyl-2-methyl-hydroxybutyrate dehydrogenase
    1.1.1.218 morphine 6-dehydrogenase
      K03378 morA; morphine 6-dehydrogenase [EC:1.1.1.218]
      K13374 AKR1C13; aldo-keto reductase family 1 member C13 [EC:1.1.1.218]
    1.1.1.219 dihydroflavonol 4-reductase
      K00091 E1.1.1.219; dihydroflavonol-4-reductase [EC:1.1.1.219]
      K13082 DFR; bifunctional dihydroflavonol 4-reductase/flavanone 4-reductase [EC:1.1.1.219 1.1.1.234]
    1.1.1.220 6-pyruvoyltetrahydropterin 2'-reductase
    1.1.1.221 vomifoliol dehydrogenase
    1.1.1.223 isopiperitenol dehydrogenase
      K15090 E1.1.1.223; isopiperitenol dehydrogenase [EC:1.1.1.223]
    1.1.1.224 mannose-6-phosphate 6-reductase
    1.1.1.225 chlordecone reductase
      K00037 AKR1C4; 3alpha-hydroxysteroid 3-dehydrogenase / chlordecone reductase [EC:1.1.1.50 1.1.1.357 1.1.1.225]
    1.1.1.226 trans-4-hydroxycyclohexanecarboxylate dehydrogenase
      K27673 chcB1; trans-4-hydroxycyclohexanecarboxylate dehydrogenase [EC:1.1.1.226]
    1.1.1.227 (-)-borneol dehydrogenase
    1.1.1.228 (+)-sabinol dehydrogenase
    1.1.1.229 diethyl 2-methyl-3-oxosuccinate reductase
    1.1.1.230 3alpha-hydroxyglycyrrhetinate dehydrogenase
    1.1.1.231 15-hydroxyprostaglandin-I dehydrogenase (NADP+)
    1.1.1.232 15-hydroxyicosatetraenoate dehydrogenase
    1.1.1.233 N-acylmannosamine 1-dehydrogenase
      K29068 E1.1.1.233; N-acylmannosamine 1-dehydrogenase [EC:1.1.1.233]
    1.1.1.234 flavanone 4-reductase
      K13082 DFR; bifunctional dihydroflavonol 4-reductase/flavanone 4-reductase [EC:1.1.1.219 1.1.1.234]
    1.1.1.235 8-oxocoformycin reductase
    1.1.1.236 tropinone reductase II
      K05354 TR2; tropinone reductase II [EC:1.1.1.236]
    1.1.1.237 hydroxyphenylpyruvate reductase
      K13574 hcxB; hydroxycarboxylate dehydrogenase B [EC:1.1.1.237 1.1.1.-]
      K18606 HPPR; hydroxyphenylpyruvate reductase [EC:1.1.1.237]
    1.1.1.238 12beta-hydroxysteroid dehydrogenase
    1.1.1.239 3alpha(17beta)-hydroxysteroid dehydrogenase (NAD+)
      K13368 HSD17B2; 17beta-estradiol 17-dehydrogenase / 3alpha(17beta)-hydroxysteroid dehydrogenase (NAD+) [EC:1.1.1.62 1.1.1.239]
      K13369 HSD17B6; 17beta-estradiol 17-dehydrogenase / all-trans-retinol dehydrogenase (NAD+) / 3alpha(17beta)-hydroxysteroid dehydrogenase (NAD+) [EC:1.1.1.62 1.1.1.105 1.1.1.239]
      K13370 HSD17B8; 17beta-estradiol 17-dehydrogenase / 3alpha(17beta)-hydroxysteroid dehydrogenase (NAD+) / 3-oxoacyl-[acyl-carrier protein] reductase alpha subunit [EC:1.1.1.62 1.1.1.239]
    1.1.1.240 N-acetylhexosamine 1-dehydrogenase
    1.1.1.241 6-endo-hydroxycineole dehydrogenase
    1.1.1.243 carveol dehydrogenase
      K14730 E1.1.1.243; (-)-trans-carveol dehydrogenase [EC:1.1.1.243]
      K14732 K14732; limonene hydroxylase [EC:1.14.14.51 1.14.14.52 1.1.1.243 1.1.1.144]
    1.1.1.244 methanol dehydrogenase
      K00093 mdh; methanol dehydrogenase [EC:1.1.1.244]
    1.1.1.245 cyclohexanol dehydrogenase
      K19960 chnA; cyclohexanol dehydrogenase [EC:1.1.1.245]
    1.1.1.247 codeinone reductase (NADPH)
      K13394 COR1; codeinone reductase [EC:1.1.1.247]
    1.1.1.248 salutaridine reductase (NADPH)
      K13392 SALR; salutaridine reductase (NADPH) [EC:1.1.1.248]
    1.1.1.250 D-arabinitol 2-dehydrogenase
      K17738 ARD; D-arabinitol 2-dehydrogenase [EC:1.1.1.250]
    1.1.1.251 galactitol-1-phosphate 5-dehydrogenase
      K00094 gatD; galactitol-1-phosphate 5-dehydrogenase [EC:1.1.1.251]
    1.1.1.252 tetrahydroxynaphthalene reductase
      K17739 THNR; tetrahydroxynaphthalene reductase [EC:1.1.1.252]
    1.1.1.254 (S)-carnitine 3-dehydrogenase
    1.1.1.255 mannitol dehydrogenase
      K00095 MTD; mannitol dehydrogenase [EC:1.1.1.255]
    1.1.1.256 fluoren-9-ol dehydrogenase
    1.1.1.257 4-(hydroxymethyl)benzenesulfonate dehydrogenase
      K19629 tsaD1; 4-(hydroxymethyl)benzenesulfonate dehydrogenase [EC:1.1.1.257]
    1.1.1.258 6-hydroxyhexanoate dehydrogenase
      K19961 chnD; 6-hydroxyhexanoate dehydrogenase [EC:1.1.1.258]
    1.1.1.259 3-hydroxypimeloyl-CoA dehydrogenase
    1.1.1.260 sulcatone reductase
    1.1.1.261 sn-glycerol-1-phosphate dehydrogenase
      K00096 araM, egsA; glycerol-1-phosphate dehydrogenase [NAD(P)+] [EC:1.1.1.261]
    1.1.1.262 4-hydroxythreonine-4-phosphate dehydrogenase
      K00097 pdxA; 4-hydroxythreonine-4-phosphate dehydrogenase [EC:1.1.1.262]
    1.1.1.263 1,5-anhydro-D-fructose reductase
      K13981 AKR1E2, AKR1CL2; 1,5-anhydro-D-fructose reductase [EC:1.1.1.263]
    1.1.1.264 L-idonate 5-dehydrogenase
      K00098 idnD; L-idonate 5-dehydrogenase [EC:1.1.1.264]
    1.1.1.265 3-methylbutanal reductase
    1.1.1.266 dTDP-4-dehydro-6-deoxyglucose reductase
      K13306 fcd; dTDP-4-dehydro-6-deoxyglucose reductase [EC:1.1.1.266]
    1.1.1.267 1-deoxy-D-xylulose-5-phosphate reductoisomerase
      K00099 dxr; 1-deoxy-D-xylulose-5-phosphate reductoisomerase [EC:1.1.1.267]
    1.1.1.268 2-(R)-hydroxypropyl-CoM dehydrogenase
      K26078 xecD; 2-(R)-hydroxypropyl-CoM dehydrogenase [EC:1.1.1.268]
    1.1.1.269 2-(S)-hydroxypropyl-CoM dehydrogenase
      K26079 xecE; 2-(S)-hydroxypropyl-CoM dehydrogenase [EC:1.1.1.269]
    1.1.1.270 3beta-hydroxysteroid 3-dehydrogenase
      K09827 ERG27; 3-keto steroid reductase [EC:1.1.1.270]
      K13373 HSD17B7; 17beta-estradiol 17-dehydrogenase / 3beta-hydroxysteroid 3-dehydrogenase [EC:1.1.1.62 1.1.1.270]
      K22970 DHRS11; 17beta-estradiol 17-dehydrogenase / 3beta-hydroxysteroid 3-dehydrogenase [EC:1.1.1.62 1.1.1.270]
    1.1.1.271 GDP-L-fucose synthase
      K02377 TSTA3, fcl; GDP-L-fucose synthase [EC:1.1.1.271]
    1.1.1.272 D-2-hydroxyacid dehydrogenase (NADP+)
      K17064 ddh; D-2-hydroxyacid dehydrogenase (NADP+) [EC:1.1.1.272]
    1.1.1.273 vellosimine dehydrogenase
    1.1.1.274 2,5-didehydrogluconate reductase (2-dehydro-D-gluconate-forming)
    1.1.1.275 (+)-trans-carveol dehydrogenase
    1.1.1.276 serine 3-dehydrogenase (NADP+)
      K05886 sdh; serine 3-dehydrogenase (NADP+) [EC:1.1.1.276]
    1.1.1.277 3beta-hydroxy-5beta-steroid dehydrogenase
    1.1.1.278 3beta-hydroxy-5alpha-steroid dehydrogenase
    1.1.1.279 (R)-3-hydroxyacid-ester dehydrogenase
    1.1.1.280 (S)-3-hydroxyacid-ester dehydrogenase
    1.1.1.281 GDP-4-dehydro-6-deoxy-D-mannose reductase
      K15856 rmd; GDP-4-dehydro-6-deoxy-D-mannose reductase [EC:1.1.1.281]
    1.1.1.282 quinate/shikimate dehydrogenase [NAD(P)+]
      K05887 ydiB; quinate/shikimate dehydrogenase [EC:1.1.1.282]
    1.1.1.283 methylglyoxal reductase (NADPH)
      K17741 GRE2; NADPH-dependent methylglyoxal reductase [EC:1.1.1.283]
      K23257 yvgN; methylglyoxal/glyoxal reductase [EC:1.1.1.283 1.1.1.-]
    1.1.1.284 S-(hydroxymethyl)glutathione dehydrogenase
      K00121 frmA, ADH5, adhC; S-(hydroxymethyl)glutathione dehydrogenase / alcohol dehydrogenase [EC:1.1.1.284 1.1.1.1]
    1.1.1.285 3''-deamino-3''-oxonicotianamine reductase
      K22374 DMAS1; 3''-deamino-3''-oxonicotianamine reductase [EC:1.1.1.285]
    1.1.1.286 isocitrate---homoisocitrate dehydrogenase
      K17753 HICDH; isocitrate--homoisocitrate dehydrogenase [EC:1.1.1.286]
    1.1.1.287 D-arabinitol dehydrogenase (NADP+)
      K17818 ARD1; D-arabinitol dehydrogenase (NADP+) [EC:1.1.1.287]
    1.1.1.288 xanthoxin dehydrogenase
      K09841 ABA2; xanthoxin dehydrogenase [EC:1.1.1.288]
    1.1.1.289 sorbose reductase
      K17742 SOU1; sorbose reductase [EC:1.1.1.289]
      K19633 sr; sorbose reductase [EC:1.1.1.289]
    1.1.1.290 4-phosphoerythronate dehydrogenase
      K03473 pdxB; erythronate-4-phosphate dehydrogenase [EC:1.1.1.290]
    1.1.1.291 2-hydroxymethylglutarate dehydrogenase
      K19647 hgd; 2-hydroxymethylglutarate dehydrogenase [EC:1.1.1.291]
    1.1.1.292 1,5-anhydro-D-fructose reductase (1,5-anhydro-D-mannitol-forming)
      K19181 afr; 1,5-anhydro-D-fructose reductase (1,5-anhydro-D-mannitol-forming) [EC:1.1.1.292]
    1.1.1.294 chlorophyll(ide) b reductase
      K13606 NOL, NYC1; chlorophyll(ide) b reductase [EC:1.1.1.294]
    1.1.1.295 momilactone-A synthase
      K13070 MAS; momilactone-A synthase [EC:1.1.1.295]
    1.1.1.296 dihydrocarveol dehydrogenase
    1.1.1.297 limonene-1,2-diol dehydrogenase
    1.1.1.298 3-hydroxypropionate dehydrogenase (NADP+)
      K14468 mcr; malonyl-CoA reductase / 3-hydroxypropionate dehydrogenase (NADP+) [EC:1.2.1.75 1.1.1.298]
      K15039 K15039; 3-hydroxypropionate dehydrogenase (NADP+) [EC:1.1.1.298]
    1.1.1.299 malate dehydrogenase [NAD(P)+]
    1.1.1.300 NADP-retinol dehydrogenase
      K11146 DHRS3; short-chain dehydrogenase/reductase 3 [EC:1.1.1.300]
      K11152 RDH11; retinol dehydrogenase 11 [EC:1.1.1.300]
      K11153 RDH12; retinol dehydrogenase 12 [EC:1.1.1.300]
      K11161 RDH13; retinol dehydrogenase 13 [EC:1.1.1.300]
    1.1.1.301 D-arabitol-phosphate dehydrogenase
      K19648 apdH, APDH; D-arabitol-phosphate dehydrogenase [EC:1.1.1.301]
    1.1.1.302 2,5-diamino-6-(ribosylamino)-4(3H)-pyrimidinone 5'-phosphate reductase
      K14654 RIB7, arfC; 2,5-diamino-6-(ribosylamino)-4(3H)-pyrimidinone 5'-phosphate reductase [EC:1.1.1.302]
    1.1.1.303 diacetyl reductase [(R)-acetoin forming]
      K00004 BDH, butB; (R,R)-butanediol dehydrogenase / meso-butanediol dehydrogenase / diacetyl reductase [EC:1.1.1.4 1.1.1.- 1.1.1.303]
    1.1.1.304 diacetyl reductase [(S)-acetoin forming]
      K03366 butA, budC; meso-butanediol dehydrogenase / (S,S)-butanediol dehydrogenase / diacetyl reductase [EC:1.1.1.- 1.1.1.76 1.1.1.304]
      K18009 budC; meso-butanediol dehydrogenase / (S,S)-butanediol dehydrogenase / diacetyl reductase [EC:1.1.1.- 1.1.1.76 1.1.1.304]
    1.1.1.305 UDP-glucuronic acid dehydrogenase (UDP-4-keto-hexauronic acid decarboxylating)
      K10011 arnA, pmrI; UDP-4-amino-4-deoxy-L-arabinose formyltransferase / UDP-glucuronic acid dehydrogenase (UDP-4-keto-hexauronic acid decarboxylating) [EC:2.1.2.13 1.1.1.305]
    1.1.1.306 S-(hydroxymethyl)mycothiol dehydrogenase
      K00153 E1.1.1.306; S-(hydroxymethyl)mycothiol dehydrogenase [EC:1.1.1.306]
    1.1.1.307 D-xylose reductase [NAD(P)H]
      K17743 XYL1, XYRA; D-xylose reductase [EC:1.1.1.307 1.1.1.430 1.1.1.431]
    1.1.1.308 sulfopropanediol 3-dehydrogenase
      K15509 hpsN; sulfopropanediol 3-dehydrogenase [EC:1.1.1.308]
    1.1.1.309 phosphonoacetaldehyde reductase (NADH)
